Reaction: NADH + H+ + 1,2-Diselenolane-3-pentanoic acid <-> NAD+ + 6,8-Diselenyloctanoic acid (SABIO-RK)

Homo sapiens: dihydrolipoyl dehydrogenase (EC 1.8.1.4).
  - NADH + H+ + 1,2-Diselenolane-3-pentanoic acid => NAD+ + 6,8-Diselenyloctanoic acid; recombinant; pH 6.3, 37 °C; Km(1,2-Diselenolane-3-pentanoic acid) 0.00071 M, kcat/Km(1,2-Diselenolane-3-pentanoic acid) 6600 M^-1 s^-1, concentration(1,2-Diselenolane-3-pentanoic acid) 0.00018 to 0.000625 M, concentration(NADH) 0.0002 M, kcat 4.7 s^-1